A KEGG ortholog group

Pathways:
- Parathyroid hormone synthesis, secretion and action (map04928)

Functional classification:
- KEGG Orthology (KO) > Brite Hierarchies > Protein families: metabolism > Peptidases and inhibitors
- Peptidases and inhibitors > Metallo peptidases > Family M10

Name of this ortholog: matrix metalloproteinase-15 (membrane-inserted)
KEGG ortholog K07995
Symbol: MMP15
EC: 3.4.24.-

Genes in model organisms:
- Homo sapiens (human): MMP15
- Mus musculus (house mouse): Mmp15
- Drosophila melanogaster (fruit fly): Mmp2
- Rattus norvegicus (rat): Mmp15
- Danio rerio (zebrafish): mmp15b, mmp15a

References:
- Amalinei C et al. Biology of metalloproteinases. Rom J Morphol Embryol 48:323-34 (2007)
- Will H and Hinzmann B. cDNA sequence and mRNA tissue distribution of a novel human matrix metalloproteinase with a potential transmembrane segment. Eur J Biochem 231:602-8 (1995) PMID:7649159
